A KEGG ortholog group

## Functional classification
* KEGG Orthology (KO) > Brite Hierarchies > Protein families: signaling and cellular processes > Secretion system
* Secretion system > Type II secretion system > Competence-related DNA transformation transporter (DNA-T) core components

The ortholog described above: competence protein ComFA
KEGG ortholog K02240
Symbol: comFA

## Genes in model organisms
* Bacillus subtilis subsp. subtilis 168: comFA

## Cross-references
* COG: COG0513
* TC: 3.A.11.1

## References
* Londono-Vallejo JA and Dubnau D. comF, a Bacillus subtilis late competence locus, encodes a protein similar to ATP-dependent RNA/DNA helicases. Mol Microbiol 9:119-31 (1993) PMID:8412657
